Automatic matches of the figure's words to Homo sapiens gene names (unchecked): USP7, MDM2, ING4

Caption: Schematic diagram of Epstein–Barr virus (EBV) oncoproteins affecting p53 signaling pathways. DDR, DNA damage response.
Paper: Human Oncoviruses and p53 Tumor Suppressor Pathway Deregulation at the Origin of Human Cancers. Maria Lina Tornesello, et al. Cancers (Basel). 2018 Jul;10(7):213. PMC6071257, F1
Pathway figure: Epstein–Barr virus (EBV) oncoproteins affecting p53 signaling pathways
